MNXR118960: laudanine nethyltransferase

Reaction: S-adenosyl-L-homocysteine (MNXM1102167) + H(+) (MNXM1) + (S)-N-methyltetrahydropapaverine (MNXM59800) = S-adenosyl-L-methionine (MNXM1363767) + (S)-laudanine (MNXM728987)
Mass and charge balanced.
EC numbers: 2.1.1

The same reaction in each source database:
- MetaCyc RXN-14834 (laudanine nethyltransferase): S-adenosyl-L-methionine + (S)-laudanine => (S)-laudanosine + S-adenosyl-L-homocysteine + H+
- ModelSEED rxn44468 (laudanine nethyltransferase): S-Adenosyl-L-methionine + Laudanine = S-Adenosyl-homocysteine + H+ + Laudanosine
